References for The Sulfur-containing Foldamer-based artificial Lithium Channel (SF-LCh) Family (TC 1.D.225)
============================================================

Shen, J., D. R, Z. Li, H. Oh, H. Behera, H. Joshi, M. Kumar, A. Aksimentiev, and H. Zeng. (2023). Sulfur-Containing Foldamer-Based Artificial Lithium Channels. Angew Chem Int Ed Engl e202305623. [Epub: Ahead of Print]